Data on one enzyme class from the literature (BRENDA) (part 24 of 26)

Enzyme: EC 2.3.1.48: histone acetyltransferase.
Names used:
- Esa1 and MOZ belong to the MYST family of histone acetyltransferases; Saccharomyces cerevisiae [Berndsen 2008]
- GCN5 belongs to the HAT family of enzymes; Arabidopsis thaliana [Kim 2009a]
- HBO1 is a MYST family histone acetylase; Homo sapiens [Miotto 2008]
- Hat1, together with Hat2 and Hif1, forms the histone acetyltransferase B, HAT-B, complex; Saccharomyces cerevisiae [Poveda 2008]
- MOF is a member of the MYST, i.e. Moz-Ybf2/Sas3-Sas2-Tip60, family of histone acetyltransferases, HATs; Homo sapiens [Cai 2009]
- MOZ is the founding member of the MOZ, Ybf2/Sas2, Tip60 , i.e. MYST family of HATs, characterized by the presence of a conserved MYST domain that comprises both the C2HC nucleosome-binding domain and the putative HAT domain; Mus musculus [Perez-Campo 2009]
- MOZ, i.e. monocytic leukemia zinc finger protein, is a Myst, i.e. MOZ, Ybf2 (Sas3), Sas2, Tip60, type histone acetyltransferase, HAT; Mus musculus [Katsumoto 2008]
- Mst1 is a member of the MYST family of histone acetyltransferases and is the likely orthologue of Saccharomyces cerevisiae Esa1 and human Tip60, i.e. KAT5; Schizosaccharomyces pombe [Gomez 2008]
- also cf. EC 2.7.11.1; Homo sapiens, Drosophila melanogaster [Fiorentino 2018]
- cf. EC 2.3.1.36; Saccharomyces cerevisiae [Fiorentino 2018]
- enzymes with histone acetyltransferase and transcription cofactor activity belong to the MYST protein family; Homo sapiens, Saccharomyces cerevisiae, Tetrahymena sp. [Berger 1999, Champagne 1999, Takechi 1999, Clarke 1999]
- part of the double-histone-acetyltransferase complex ATAC, ADA2A-containing complex; Mus musculus, Homo sapiens [Guelman 2009]
- see also EC 2.3.1.255; Homo sapiens [Vo 2020, Lu Vo 2017]
- the enzyme belongs to the MYST acetyltransferase family; Saccharomyces cerevisiae [Decker 2008]
- the enzyme belongs to the MYST family histone acetyltransferase; Saccharomyces cerevisiae [Berndsen 2007]
- the enzyme belongs to the MYST family histone acetyltransferases which is divided in three sub-families, overview; Drosophila melanogaster, Mus musculus, Homo sapiens, Saccharomyces cerevisiae, Arabidopsis thaliana, Caenorhabditis elegans, Danio rerio [Voss 2009]
- the enzyme belongs to the MYST family of histone acetyltransferases; Mus musculus [Toleman 2006]
- the enzyme belongs to the MYST histone acetyltransferase family; Arabidopsis thaliana [Latrasse 2008]
- type A enzymes are localized in the nuclei and acetylate nucleosomal histones as well as nonhistone proteins, type B enzymes can be found in the cytoplasmic fraction and are responsible for acetylation of newly synthesized histones before their translocation into the nucleus for chromatin assembly during DNA replication; Drosophila melanogaster, Homo sapiens, Saccharomyces cerevisiae, Arabidopsis thaliana, Tetrahymena thermophila [Hasan 2002]
- type A enzymes can be grouped into different families based on amino acid sequence comparison and binding motifs, overview; Drosophila melanogaster, Homo sapiens, Saccharomyces cerevisiae, Arabidopsis thaliana, Tetrahymena thermophila [Hasan 2002]
- AAPatA; Streptomyces venezuelae, Actinosynnema mirum [Zhang 2018a]
- Ada2/Ada3/Gcn5 complex; Saccharomyces cerevisiae [Barrios 2007]
- AIB1; Homo sapiens [Fiorentino 2018]
- amino acid sensing acetyltransferase; Streptomyces venezuelae, Actinosynnema mirum [Zhang 2018a]
- AmiPatA; Actinosynnema mirum [Zhang 2018a]
- Amir 5672; Actinosynnema mirum [Zhang 2018a]
- ARD1; Homo sapiens [Vo 2020]
- ARD1 acetyltransferase; Homo sapiens [Lu Vo 2017]
- arginine methyltransferase A; Aspergillus nidulans [Trojer 2004]
- arginine methyltransferase B; Aspergillus nidulans [Trojer 2004]
- arrest defective 1; Homo sapiens [Vo 2020]
- arrest defective protein 1 acetyltransferase; Homo sapiens [Lu Vo 2017]
- At3g14980; Arabidopsis thaliana [Qian 2012]
- ATAC2; Mus musculus, Homo sapiens [Guelman 2009]
- ATase1; Homo sapiens [Ko 2009]
- ATase2; Homo sapiens [Ko 2009]
- cAMP-regulated protein lysine acetyltransferase; Mycobacterium tuberculosis [Rittershaus 2018]
- Cbp; Mus musculus, Homo sapiens, Mammalia, Ictidomys tridecemlineatus [Yang 2007, Mai 2009, Li 2010, Wang 2010, Calao 2008, Fiorentino 2018, Rouble 2018, Lamparter 2016]
- CBP histone acetyltransferase; Mus musculus [Wang 2010]
- CBP/p300; Homo sapiens [Inagaki 2016b]
- chameau; Drosophila melanogaster [Voss 2009]
- circadian locomoter output cycles protein kaput (UniProt); Homo sapiens [Fiorentino 2018]
- CLOCK; Homo sapiens [Fiorentino 2018]
- CREB binding protein; Mus musculus, Homo sapiens [Wang 2010, Inagaki 2016a]
- CREB-binding protein; Mus musculus [Yang 2007]
- CREBBP; Homo sapiens, Ictidomys tridecemlineatus [Fiorentino 2018, Rouble 2018, Deng 2016]
- east1; Arabidopsis thaliana [Kojima 2011]
- ELO3; Arabidopsis thaliana [Kojima 2011]
- ELONGATA3 (component of the elongator complex); Arabidopsis thaliana [Kojima 2011]
- elongator protein 3 (catalytic subunit of the elongator complex); Drosophila melanogaster [Singh 2010]
- ELP3; Drosophila melanogaster, Toxoplasma gondii, Homo sapiens [Singh 2010, Stilger 2013, Fiorentino 2018]
- enhancer-of-asymmetric leaves-two1; Arabidopsis thaliana [Kojima 2011]
- Enok; Drosophila melanogaster [Voss 2009]
- EP300; Homo sapiens [Deng 2016]
- Esa1; Saccharomyces cerevisiae [Berndsen 2007, Voss 2009, Berndsen 2008, Decker 2008, Ginsburg 2009, Yuan 2012]
- Esa1 (component of the NuA4 histone acetyltransferase complex); Saccharomyces cerevisiae [Arnold 2011]
- factor acetyltransferase (enzyme form A is also able to acetylate nonhistone proteins, mostly transcription factors, overview); Drosophila melanogaster, Mus musculus, Homo sapiens, Saccharomyces cerevisiae, Arabidopsis thaliana, Tetrahymena thermophila [Hasan 2002]
- FAT (when acetylating nonhistone transcription factor proteins, factor specific, overview); Drosophila melanogaster, Mus musculus, Homo sapiens, Saccharomyces cerevisiae, Arabidopsis thaliana, Tetrahymena thermophila [Hasan 2002]
- Gcn5; Drosophila melanogaster, Arabidopsis thaliana, Homo sapiens, Saccharomyces cerevisiae, Tetrahymena sp., Mus musculus, Lachancea kluyveri, Plasmodium falciparum, Ictidomys tridecemlineatus [Ciurciu 2006, Servet 2008, Mai 2009, Kim 2009a, Berndsen 2008, Guelman 2009, Ginsburg 2009, Cohen 2009, Xue-Franzen 2010, Li 2011, Li 2012b, Jiang 2012, Chen 2013, Zhang 2015, Feller 2015, Hu 2015, Han 2017, Ouyang 2019, Liu 2019a, Wang 2017, Kumar 2017, Fiorentino 2018, Rouble 2018, Dent 2017]
- Gcn5 (general control nonderepressible 5); Mus musculus [Zhang 2016]
- GCN5 family KAT; Toxoplasma gondii [Jeffers 2016b]
- Gcn5 HAT; Homo sapiens [Carradori 2014]
- GCN5 lysine acetyltransferase; Toxoplasma gondii [Jeffers 2016b]
- GCN5 N acetyltransferase 5; Plasmodium falciparum [Kumar 2017]
- Gcn5 related N-acetyltransferase; Homo sapiens, Saccharomyces cerevisiae [Fiorentino 2018]
- GCN5-like acetyltransferase; Streptomyces venezuelae, Actinosynnema mirum [Zhang 2018a]
- GCN5-like enzyme (UniProt); Mycobacterium tuberculosis [Rittershaus 2018]
- GCN5-related N-acetyltransferase; Streptomyces venezuelae, Actinosynnema mirum [Zhang 2018a]
- GCN5-related N-acetyltransferase (UniProt); Mycobacterium tuberculosis [Rittershaus 2018]
- Gcn5/PCAF histone acetyltransferase; Tetrahymena sp. [Poux 2003]
- GCN5b; Toxoplasma gondii [Jeffers 2016a, Wang 2014]
- GCN5L2; Ictidomys tridecemlineatus [Rouble 2018]
- general control non-derepressible 5; Homo sapiens [Li 2011]
- general control non-repressed protein5; Arabidopsis thaliana [Kim 2009a]
- general control nonderepressible 5; Mus musculus [Zhang 2015]
- general control nonrepressed-protein 5; Mus musculus [Liu 2019a]
- general control of amino acid synthesis 5; Mus musculus [Dent 2017]
- GNAT; Streptomyces venezuelae, Actinosynnema mirum, Homo sapiens, Saccharomyces cerevisiae [Zhang 2018a, Fiorentino 2018]
- GNAT (UniProt); Mycobacterium tuberculosis [Rittershaus 2018]
- GNAT-related histone acetyltransferase complex (PCAF, STAGA or TFTC); Homo sapiens [Carrozza 2003]
- GNAT-related histone acetyltransferase complex (SAGA, ADA or HAT-A2); Saccharomyces cerevisiae [Carrozza 2003]
- GTF3C4; Homo sapiens [Fiorentino 2018]
- H4 lysine acetyltransferase; Saccharomyces cerevisiae [Ginsburg 2009]
- HAC1; Arabidopsis thaliana [Deng 2007]
- HAG1; Arabidopsis thaliana [Cohen 2009]
- HAG3; Arabidopsis thaliana [Kojima 2011]
- HAG4; Arabidopsis thaliana [Latrasse 2008]
- HAG5; Arabidopsis thaliana [Latrasse 2008]
- HAM1; Arabidopsis thaliana [Voss 2009, Latrasse 2008]
- HAM2; Arabidopsis thaliana [Voss 2009, Latrasse 2008]
- hARD1; Homo sapiens [Vo 2020]
- HAT; Homo sapiens, Saccharomyces cerevisiae, Tetrahymena sp., Tetrahymena thermophila, Zea mays, Drosophila melanogaster, Arabidopsis thaliana, Rattus norvegicus, Mus musculus, Plasmodium falciparum, Caenorhabditis elegans, Danio rerio, Vitis vinifera, Mammalia, Gallus gallus, Ictidomys tridecemlineatus [Berger 1999, Champagne 1999, Takechi 1999, Clarke 1999, Ohba 1999, Lusser 1999, Tanner 2000a, Lau 2000, Tanner 2000b, Trievel 2000, Langer 2001, Poux 2002, Hasan 2002, Langer 2002, Sutton 2003, Park 2005, Berndsen 2007, Toleman 2006, Mantelingu 2007, Barrios 2007, Stimson 2005, Hilton 2005, Guidez 2005, Huang 2005, Ciurciu 2006]
- HAT; further papers [Gong 2006, Sun 2005, Lee 2007, Souto 2008, Tahan 2008, Cui 2008, Buczek-Thomas 2008, Morimoto 2008, Costi 2007, Yang 2007, Voss 2009, Mai 2009, Voloshchuk 2009, Dekker 2009, Gorsuch 2009, Perez-Campo 2009, Katsumoto 2008, Berndsen 2008, Iizuka 2009, Decker 2008, Chen 2008, Arif 2009, Guelman 2009, Miotto 2010, Aquea 2010]
- HAT; further papers [Cohen 2009, Calao 2008, Kikuchi 2015, Secci 2014, Simo-Riudalbas 2015, Wapenaar 2015, Inagaki 2016a, Zhang 2015, Hu 2015, Liu 2019a, Madia 2017, Kumar 2017, Zhang 2018b, Huang 2019, Thorsheim 2016, Inagaki 2016b, Sivanandam 2018, Zhang 2016, Leaver 2019, Rouble 2018, Dent 2017, Tao 2017, Deng 2016, Lamparter 2016]

References:
[Berger 1999] Berger, S.L. Gene activation by histone and factor acetyltransferases (1999), Curr. Opin. Cell Biol., 11, 336-341.
[Champagne 1999] Champagne, N.; Bertos, N.R.; Pelletier, N.; Wang, A.H.; Vezmar, M.; Yang, Y.; Heng, H.H.; Yang, X.J. Identification of a human histone acetyltransferase related to monocytic leukemia zinc finger protein (1999), J. Biol. Chem., 274, 28528-28536.
[Takechi 1999] Takechi, S.; Nakayama, T. Sas3 is a histone acetyltransferase and requires a zinc finger motif (1999), Biochem. Biophys. Res. Commun., 266, 405-410.
[Clarke 1999] Clarke, A.S.; Lowell, J.E.; Jacobson, S.J.; Pillus, L. Esa1p is an essential histone acetyltransferase required for cell cycle progression (1999), Mol. Cell. Biol., 19, 2515-2526.
[Ohba 1999] Ohba, R.; Steger, D.J.; Brownell, J.E.; Mizzen, C.A.; Cook, R.G.; Cote, J.; Workman, J.L.; Allis, C.D. A novel H2A/H4 nucleosomal histone acetyltransferase in Tetrahymena thermophila (1999), Mol. Cell. Biol., 19, 2061-2068.
[Lusser 1999] Lusser, A.; Eberharter, A.; Loidl, A.; Goralik-Schramel, M.; Horngacher, M.; Haas, H.; Loidl, P. Analysis of the histone acetyltransferase B complex of maize embryos (1999), Nucleic Acids Res., 27, 4427-4435.
[Tanner 2000a] Tanner, K.G.; Langer, M.R.; Denu, J.M. Kinetic mechanism of human histone acetyltransferase P/CAF (2000), Biochemistry, 39, 11961-11969.
[Lau 2000] Lau, O.D.; Courtney, A.D.; Vassilev, A.; Marzilli, L.A.; Cotter, R.J.; Nakatani, Y.; Cole, P.A. P300/CBP-associated factor histone acetyltransferase processing of a peptide substrate. Kinetic analysis of the catalytic mechanism (2000), J. Biol. Chem., 275, 21953-21959.
[Tanner 2000b] Tanner, K.G.; Langer, M.R.; Kim, Y.; Denu, J.M. Kinetic mechanism of the histone acetyltransferase GCN5 from yeast (2000), J. Biol. Chem., 275, 22048-22055.
[Trievel 2000] Trievel, R.C.; Li, F.Y.; Marmorstein, R. Application of a fluorescent histone acetyltransferase assay to probe the substrate specificity of the human p300/CBP-associated factor (2000), Anal. Biochem., 287, 319-328.
[Langer 2001] Langer, M.R.; Tanner, K.G.; Denu, J.M. Mutational analysis of conserved residues in the GCN5 family of histone acetyltransferases (2001), J. Biol. Chem., 276, 31321-31331.
[Poux 2002] Poux, A.N.; Cebrat, M.; Kim, C.M.; Cole, P.A.; Marmorstein, R. Structure of the GCN5 histone acetyltransferase bound to a bisubstrate inhibitor (2002), Proc. Natl. Acad. Sci. USA, 99, 14065-14070.
[Hasan 2002] Hasan, S.; Hottiger, M.O. Histone acetyl transferases: a role in DNA repair and DNA replication (2002), J. Mol. Med., 80, 463-474.
[Langer 2002] Langer, M.R.; Fry, C.J.; Peterson, C.L.; Denu, J.M. Modulating acetyl-CoA binding in the GCN5 family of histone acetyltransferases (2002), J. Biol. Chem., 277, 27337-27344.
[Sutton 2003] Sutton, A.; Shia, W.J.; Band, D.; Kaufman, P.D.; Osada, S.; Workman, J.L.; Sternglanz, R. Sas4 and Sas5 are required for the histone acetyltransferase activity of Sas2 in the SAS complex (2003), J. Biol. Chem., 278, 16887-16892.
[Poux 2003] Poux, A.N.; Marmorstein, R. Molecular basis for Gcn5/PCAF histone acetyltransferase selectivity for histone and nonhistone substrates (2003), Biochemistry, 42, 14366-14374.
[Trojer 2004] Trojer, P.; Dangl, M.; Bauer, I.; Graessle, S.; Loidl, P.; Brosch, G. Histone methyltransferases in Aspergillus nidulans: evidence for a novel enzyme with a unique substrate specificity (2004), Biochemistry, 43, 10834-10843.
[Carrozza 2003] Carrozza, M.J.; Utley, R.T.; Workman, J.L.; Cote, J. The diverse functions of histone acetyltransferase complexes (2003), Trends Genet., 19, 321-329.
[Park 2005] Park, P.H.; Lim, R.W.; Shukla, S.D. Involvement of histone acetyltransferase (HAT) in ethanol-induced acetylation of histone H3 in hepatocytes: potential mechanism for gene expression (2005), Am. J. Physiol. Gastrointest. Liver Physiol., 289, G1124-G1136.
[Berndsen 2007] Berndsen, C.E.; Albaugh, B.N.; Tan, S.; Denu, J.M. Catalytic mechanism of a MYST family histone acetyltransferase (2007), Biochemistry, 46, 623-629.
[Toleman 2006] Toleman, C.A.; Paterson, A.J.; Kudlow, J.E. The histone acetyltransferase NCOAT contains a zinc finger-like motif involved in substrate recognition (2006), J. Biol. Chem., 281, 3918-3925.
[Mantelingu 2007] Mantelingu, K.; Kishore, A.H.; Balasubramanyam, K.; Kumar, G.V.; Altaf, M.; Swamy, S.N.; Selvi, R.; Das, C.; Narayana, C.; Rangappa, K.S.; Kundu, T.K. Activation of p300 histone acetyltransferase by small molecules altering enzyme structure: probed by surface-enhanced Raman spectroscopy (2007), J. Phys. Chem. B, 111, 4527-4534.
[Barrios 2007] Barrios, A.; Selleck, W.; Hnatkovich, B.; Kramer, R.; Sermwittayawong, D.; Tan, S. Expression and purification of recombinant yeast Ada2/Ada3/Gcn5 and Piccolo NuA4 histone acetyltransferase complexes (2007), Methods, 41, 271-277.
[Stimson 2005] Stimson, L.; Rowlands, M.G.; Newbatt, Y.M.; Smith, N.F.; Raynaud, F.I.; Rogers, P.; Bavetsias, V.; Gorsuch, S.; Jarman, M.; Bannister, A.; Kouzarides, T.; McDonald, E.; Workman, P.; Aherne, G.W. Isothiazolones as inhibitors of PCAF and p300 histone acetyltransferase activity (2005), Mol. Cancer Ther., 4, 1521-1532.
[Hilton 2005] Hilton, T.L.; Li, Y.; Dunphy, E.L.; Wang, E.H. TAF1 histone acetyltransferase activity in Sp1 activation of the cyclin D1 promoter (2005), Mol. Cell. Biol., 25, 4321-4332.
[Guidez 2005] Guidez, F.; Howell, L.; Isalan, M.; Cebrat, M.; Alani, R.M.; Ivins, S.; Hormaeche, I.; McConnell, M.J.; Pierce, S.; Cole, P.A.; Licht, J.; Zelent, A. Histone acetyltransferase activity of p300 is required for transcriptional repression by the promyelocytic leukemia zinc finger protein (2005), Mol. Cell. Biol., 25, 5552-5566.
[Huang 2005] Huang, W.C.; Chen, C.C. Akt phosphorylation of p300 at Ser-1834 is essential for its histone acetyltransferase and transcriptional activity (2005), Mol. Cell. Biol., 25, 6592-6602.
[Ciurciu 2006] Ciurciu, A.; Komonyi, O.; Pankotai, T.; Boros, I.M. The Drosophila histone acetyltransferase Gcn5 and transcriptional adaptor Ada2a are involved in nucleosomal histone H4 acetylation (2006), Mol. Cell. Biol., 26, 9413-9423.
[Gong 2006] Gong, J.; Zhu, J.; Goodman, O.B.; Pestell, R.G.; Schlegel, P.N.; Nanus, D.M.; Shen, R. Activation of p300 histone acetyltransferase activity and acetylation of the androgen receptor by bombesin in prostate cancer cells (2006), Oncogene, 25, 2011-2021.
[Deng 2007] Deng, W.; Liu, C.; Pei, Y.; Deng, X.; Niu, L.; Cao, X. Involvement of the histone acetyltransferase AtHAC1 in the regulation of flowering time via repression of flowering locus C in Arabidopsis (2007), Plant Physiol., 143, 1660-1668.
[Sun 2005] Sun, Y.; Jiang, X.; Chen, S.; Fernandes, N.; Price, B.D. A role for the Tip60 histone acetyltransferase in the acetylation and activation of ATM (2005), Proc. Natl. Acad. Sci. USA, 102, 13182-13187.
[Servet 2008] Servet, C.; Benhamed, M.; Latrasse, D.; Kim, W.; Delarue, M.; Zhou, D.X. Characterization of a phosphatase 2C protein as an interacting partner of the histone acetyltransferase GCN5 in Arabidopsis (2008), Biochim. Biophys. Acta, 1779, 376-382.
[Lee 2007] Lee, Y.H.; Hong, S.W.; Jun, W.; Cho, H.Y.; Kim, H.C.; Jung, M.G.; Wong, J.; Kim, H.I.; Kim, C.H.; Yoon, H.G. Anti-histone acetyltransferase activity from allspice extracts inhibits androgen receptor-dependent prostate cancer cell growth (2007), Biosci. Biotechnol. Biochem., 71, 2712-2719.
[Souto 2008] Souto, J.A.; Conte, M.; Alvarez, R.; Nebbioso, A.; Carafa, V.; Altucci, L.; de Lera, A.R. Synthesis of benzamides related to anacardic acid and their histone acetyltransferase (HAT) inhibitory activities (2008), ChemMedChem, 3, 1435-1442.
[Tahan 2008] Tahan, F.; Jazrawi, E.; Moodley, T.; Rovati, G.E.; Adcock, I.M. Montelukast inhibits tumour necrosis factor-alpha-mediated interleukin-8 expression through inhibition of nuclear factor-kappaB p65-associated histone acetyltransferase activity (2008), Clin. Exp. Allergy, 38, 805-811.
[Cui 2008] Cui, L.; Miao, J.; Furuya, T.; Fan, Q.; Li, X.; Rathod, P.K.; Su, X.Z.; Cui, L. Histone acetyltransferase inhibitor anacardic acid causes changes in global gene expression during in vitro Plasmodium falciparum development (2008), Eukaryot. Cell, 7, 1200-1210.
[Buczek-Thomas 2008] Buczek-Thomas, J.A.; Hsia, E.; Rich, C.B.; Foster, J.A.; Nugent, M.A. Inhibition of histone acetyltransferase by glycosaminoglycans (2008), J. Cell. Biochem., 105, 108-120.
[Morimoto 2008] Morimoto, T.; Sunagawa, Y.; Kawamura, T.; Takaya, T.; Wada, H.; Nagasawa, A.; Komeda, M.; Fujita, M.; Shimatsu, A.; Kita, T.; Hasegawa, K. The dietary compound curcumin inhibits p300 histone acetyltransferase activity and prevents heart failure in rats (2008), J. Clin. Invest., 118, 868-878.
[Costi 2007] Costi, R.; Di Santo, R.; Artico, M.; Miele, G.; Valentini, P.; Novellino, E.; Cereseto, A. Cinnamoyl compounds as simple molecules that inhibit p300 histone acetyltransferase (2007), J. Med. Chem., 50, 1973-1977.
[Yang 2007] Yang, Y.; Wolf, L.V.; Cvekl, A. Distinct embryonic expression and localization of CBP and p300 histone acetyltransferases at the mouse alphaA-crystallin locus in lens (2007), J. Mol. Biol., 369, 917-926.
[Voss 2009] Voss, A.K.; Thomas, T. MYST family histone acetyltransferases take center stage in stem cells and development (2009), Bioessays, 31, 1050-1061.
[Mai 2009] Mai, A.; Rotili, D.; Tarantino, D.; Nebbioso, A.; Castellano, S.; Sbardella, G.; Tini, M.; Altucci, L. Identification of 4-hydroxyquinolines inhibitors of p300/CBP histone acetyltransferases (2009), Bioorg. Med. Chem. Lett., 19, 1132-1135.
[Voloshchuk 2009] Voloshchuk, N.; Zhu, A.Y.; Snydacker, D.; Montclare, J.K. Positional effects of monofluorinated phenylalanines on histone acetyltransferase stability and activity (2009), Bioorg. Med. Chem. Lett., 19, 5449-5451.
[Dekker 2009] Dekker, F.J.; Ghizzoni, M.; van der Meer, N.; Wisastra, R.; Haisma, H.J. Inhibition of the PCAF histone acetyl transferase and cell proliferation by isothiazolones (2009), Bioorg. Med. Chem., 17, 460-466.
[Gorsuch 2009] Gorsuch, S.; Bavetsias, V.; Rowlands, M.G.; Aherne, G.W.; Workman, P.; Jarman, M.; McDonald, E. Synthesis of isothiazol-3-one derivatives as inhibitors of histone acetyltransferases (HATs) (2009), Bioorg. Med. Chem., 17, 467-474.
[Perez-Campo 2009] Perez-Campo, F.M.; Borrow, J.; Kouskoff, V.; Lacaud, G. The histone acetyl transferase activity of monocytic leukemia zinc finger is critical for the proliferation of hematopoietic precursors (2009), Blood, 113, 4866-4874.
[Li 2010] Li, X.; Hu, X.; Patel, B.; Zhou, Z.; Liang, S.; Ybarra, R.; Qiu, Y.; Felsenfeld, G.; Bungert, J.; Huang, S. H4R3 methylation facilitates beta-globin transcription by regulating histone acetyltransferase binding and H3 acetylation (2010), Blood, 115, 2028-2037.
[Latrasse 2008] Latrasse, D.; Benhamed, M.; Henry, Y.; Domenichini, S.; Kim, W.; Zhou, D.X.; Delarue, M. The MYST histone acetyltransferases are essential for gametophyte development in Arabidopsis (2008), BMC Plant Biol., 8, 121.
[Katsumoto 2008] Katsumoto, T.; Yoshida, N.; Kitabayashi, I. Roles of the histone acetyltransferase monocytic leukemia zinc finger protein in normal and malignant hematopoiesis (2008), Cancer Sci., 99, 1523-1527.
[Kim 2009a] Kim, W.; Benhamed, M.; Servet, C.; Latrasse, D.; Zhang, W.; Delarue, M.; Zhou, D.X. Histone acetyltransferase GCN5 interferes with the miRNA pathway in Arabidopsis (2009), Cell Res., 19, 899-909.
[Berndsen 2008] Berndsen, C.E.; Denu, J.M. Catalysis and substrate selection by histone/protein lysine acetyltransferases (2008), Curr. Opin. Struct. Biol., 18, 682-689.
[Wang 2010] Wang, J.; Weaver, I.; Gauthier-Fisher, A.; Wang, H.; He, L.; Yeomans, J.; Wondisford, F.; Kaplan, D.; Miller, F. CBP histone acetyltransferase activity regulates embryonic neural differentiation in the normal and Rubinstein-Taybi syndrome brain (2010), Dev. Cell, 18, 114-125.
[Poveda 2008] Poveda, A.; Sendra, R. Site specificity of yeast histone acetyltransferase B complex in vivo (2008), FEBS J., 275, 2122-2136.
[Iizuka 2009] Iizuka, M.; Takahashi, Y.; Mizzen, C.A.; Cook, R.G.; Fujita, M.; Allis, C.D.; Frierson, H.F.; Fukusato, T.; Smith, M.M. Histone acetyltransferase Hbo1: catalytic activity, cellular abundance, and links to primary cancers (2009), Gene, 436, 108-114.
[Miotto 2008] Miotto, B.; Struhl, K. HBO1 histone acetylase is a coactivator of the replication licensing factor Cdt1 (2008), Genes Dev., 22, 2633-2638.
[Decker 2008] Decker, P.V.; Yu, D.Y.; Iizuka, M.; Qiu, Q.; Smith, M.M. Catalytic-site mutations in the MYST family histone acetyltransferase Esa1 (2008), Genetics, 178, 1209-1220.
[Gomez 2008] Gomez, E.B.; Nugent, R.L.; Laria, S.; Forsburg, S.L. Schizosaccharomyces pombe histone acetyltransferase Mst1 (KAT5) is an essential protein required for damage response and chromosome segregation (2008), Genetics, 179, 757-771.
[Chen 2008] Chen, W.; Bacanamwo, M.; Harrison, D.G. Activation of p300 histone acetyltransferase activity is an early endothelial response to laminar shear stress and is essential for stimulation of endothelial nitric-oxide synthase mRNA transcription (2008), J. Biol. Chem., 283, 16293-16298.
[Ko 2009] Ko, M.H.; Puglielli, L. Two endoplasmic reticulum (ER)/ER intermediate compartment-based lysine acetyltransferases post-translationally regulate BACE1 levels (2009), J. Biol. Chem., 284, 2482-2492.
[Cai 2009] Cai, Y.; Jin, J.; Swanson, S.K.; Cole, M.D.; Choi, S.H.; Florens, L.; Washburn, M.P.; Conaway, J.W.; Conaway, R.C. Subunit composition and substrate specificity of a MOF-containing histone acetyltransferase distinct from the male-specific lethal (MSL) complex (2009), J. Biol. Chem., 285, 4268-4272.
[Arif 2009] Arif, M.; Pradhan, S.K.; Thanuja, G.R.; Vedamurthy, B.M.; Agrawal, S.; Dasgupta, D.; Kundu, T.K. Mechanism of p300 specific histone acetyltransferase inhibition by small molecules (2009), J. Med. Chem., 52, 267-277.
[Guelman 2009] Guelman, S.; Kozuka, K.; Mao, Y.; Pham, V.; Solloway, M.J.; Wang, J.; Wu, J.; Lill, J.R.; Zha, J. The double-histone-acetyltransferase complex ATAC is essential for mammalian development (2009), Mol. Cell. Biol., 29, 1176-1188.
[Ginsburg 2009] Ginsburg, D.S.; Govind, C.K.; Hinnebusch, A.G. NuA4 lysine acetyltransferase Esa1 is targeted to coding regions and stimulates transcription elongation with Gcn5 (2009), Mol. Cell. Biol., 29, 6473-6487.
[Miotto 2010] Miotto, B.; Struhl, K. HBO1 histone acetylase activity is essential for DNA replication licensing and inhibited by geminin (2010), Mol. Cell, 37, 57-66.
[Aquea 2010] Aquea, F.; Timmermann, T.; Arce-Johnson, P. Analysis of histone acetyltransferase and deacetylase families of Vitis vinifera (2010), Plant Physiol. Biochem., 48, 194-199.
[Cohen 2009] Cohen, R.; Schocken, J.; Kaldis, A.; Vlachonasios, K.E.; Hark, A.T.; McCain, E.R. The histone acetyltransferase GCN5 affects the inflorescence meristem and stamen development in Arabidopsis (2009), Planta, 230, 1207-1221.
[Calao 2008] Calao, M.; Burny, A.; Quivy, V.; Dekoninck, A.; Van Lint, C. A pervasive role of histone acetyltransferases and deacetylases in an NF-kappaB-signaling code (2008), Trends Biochem. Sci., 33, 339-349.
[Arnold 2011] Arnold, K.M.; Lee, S.; Denu, J.M. Processing mechanism and substrate selectivity of the core NuA4 histone acetyltransferase complex (2011), Biochemistry, 50, 727-737.
[Xue-Franzen 2010] Xue-Franzen, Y.; Johnsson, A.; Brodin, D.; Henriksson, J.; Buerglin, T.R.; Wright, A.P. Genome-wide characterisation of the Gcn5 histone acetyltransferase in budding yeast during stress adaptation reveals evolutionarily conserved and diverged roles (2010), BMC Genomics, 11, 200.
[Yuan 2012] Yuan, H.; Rossetto, D.; Mellert, H.; Dang, W.; Srinivasan, M.; Johnson, J.; Hodawadekar, S.; Ding, E.C.; Speicher, K.; Abshiru, N.; Perry, R.; Wu, J.; Yang, C.; Zheng, Y.G.; Speicher, D.W.; Thibault, P.; Verreault, A.; Johnson, F.B.; Berger, S.L.; Sternglanz, R.; McMahon, S.B.; Cote, J.; Marmorstein, R. MYST protein acetyltransferase activity requires active site lysine autoacetylation (2012), EMBO J., 31, 58-70.
[Li 2011] Li, Y.; Jaramillo-Lambert, A.; Hao, J.; Yang, Y.; Zhu, W. The stability of histone acetyltransferase general control non-derepressible (Gcn) 5 is regulated by Cullin4-RING E3 ubiquitin ligase (2011), J. Biol. Chem., 286, 41344-41352.
[Singh 2010] Singh, N.; Lorbeck, M.T.; Zervos, A.; Zimmerman, J.; Elefant, F. The histone acetyltransferase Elp3 plays in active role in the control of synaptic bouton expansion and sleep in Drosophila (2010), J. Neurochem., 115, 493-504.
[Li 2012b] Li, Y.; Jaramillo-Lambert, A.N.; Yang, Y.; Williams, R.; Lee, N.H.; Zhu, W. And-1 is required for the stability of histone acetyltransferase Gcn5 (2012), Oncogene, 31, 643-652.
[Kojima 2011] Kojima, S.; Iwasaki, M.; Takahashi, H.; Imai, T.; Matsumura, Y.; Fleury, D.; Van Lijsebettens, M.; Machida, Y.; Machida, C. Asymmetric leaves2 and Elongator, a histone acetyltransferase complex, mediate the establishment of polarity in leaves of Arabidopsis thaliana (2011), Plant Cell Physiol., 52, 1259-1273.
[Jiang 2012] Jiang, J.; Lu, J.; Lu, D.; Liang, Z.; Li, L.; Ouyang, S.; Kong, X.; Jiang, H.; Shen, B.; Luo, C. Investigation of the acetylation mechanism by GCN5 histone acetyltransferase (2012), PLoS ONE, 7, e36660.
[Qian 2012] Qian, W.; Miki, D.; Zhang, H.; Liu, Y.; Zhang, X.; Tang, K.; Kan, Y.; La, H.; Li, X.; Li, S.; Zhu, X.; Shi, X.; Zhang, K.; Pontes, O.; Chen, X.; Liu, R.; Gong, Z.; Zhu, J. A histone acetyltransferase regulates active DNA demethylation in Arabidopsis (2012), Science, 336, 1445-1448.
[Jeffers 2016a] Jeffers, V.; Gao, H.; Checkley, L.A.; Liu, Y.; Ferdig, M.T.; Sullivan, W.J. Garcinol inhibits GCN5-mediated lysine acetyltransferase activity and prevents replication of the parasite Toxoplasma gondii (2016), Antimicrob. Agents Chemother., 60, 2164-2170.
[Kikuchi 2015] Kikuchi, H.; Nakayama, M.; Kuribayashi, F.; Mimuro, H.; Imajoh-Ohmi, S.; Nishitoh, H.; Nakayama, T. Histone acetyltransferase PCAF is involved in transactivation of Bcl-6 and Pax5 genes in immature B cells (2015), Biochem. Biophys. Res. Commun., 467, 509-513.
[Secci 2014] Secci, D.; Carradori, S.; Bizzarri, B.; Bolasco, A.; Ballario, P.; Patramani, Z.; Fragapane, P.; Vernarecci, S.; Canzonetta, C.; Filetici, P. Synthesis of a novel series of thiazole-based histone acetyltransferase inhibitors (2014), Bioorg. Med. Chem., 22, 1680-1689.
[Simo-Riudalbas 2015] Simo-Riudalbas, L.; Perez-Salvia, M.; Setien, F.; Villanueva, A.; Moutinho, C.; Martinez-Cardus, A.; Moran, S.; Berdasco, M.; Gomez, A.; Vidal, E.; Soler, M.; Heyn, H.; Vaquero, A.; de la Torre, C.; Barcelo-Batllori, S.; Vidal, A.; Roz, L.; Pastorino, U.; Szakszon, K.; Borck, G.; Moura, C.S.; Carneiro, F.; Zondervan, I.; Savola, S.; Iwakawa, R.; Kohno, T.; Yokota, J.; Esteller, M. KAT6B is a tumor suppressor histone H3 lysine 23 acetyltransferase undergoing genomic loss in small cell lung cancer (2015), Cancer Res., 75, 3936-3945.
[Wapenaar 2015] Wapenaar, H.; van der Wouden, P.E.; Groves, M.R.; Rotili, D.; Mai, A.; Dekker, F.J. Enzyme kinetics and inhibition of histone acetyltransferase KAT8 (2015), Eur. J. Med. Chem., 105, 289-296.
[Carradori 2014] Carradori, S.; Rotili, D.; De Monte, C.; Lenoci, A.; D'Ascenzio, M.; Rodriguez, V.; Filetici, P.; Miceli, M.; Nebbioso, A.; Altucci, L.; Secci, D.; Mai, A. Evaluation of a large library of (thiazol-2-yl)hydrazones and analogues as histone acetyltransferase inhibitors: enzyme and cellular studies (2014), Eur. J. Med. Chem., 80, 569-578.
[Inagaki 2016a] Inagaki, Y.; Shiraki, K.; Sugimoto, K.; Yada, T.; Tameda, M.; Ogura, S.; Yamamoto, N.; Takei, Y.; Ito, M. Epigenetic regulation of proliferation and invasion in hepatocellular carcinoma cells by CBP/p300 histone acetyltransferase activity (2016), Int. J. Oncol., 48, 533-540.
[Chen 2013] Chen, L.; Wei, T.; Si, X.; Wang, Q.; Li, Y.; Leng, Y.; Deng, A.; Chen, J.; Wang, G.; Zhu, S.; Kang, J. Lysine acetyltransferase GCN5 potentiates the growth of non-small cell lung cancer via promotion of E2F1, cyclin D1, and cyclin E1 expression (2013), J. Biol. Chem., 288, 14510-14521.
[Stilger 2013] Stilger, K.L.; Sullivan, W.J. Elongator protein 3 (Elp3) lysine acetyltransferase is a tail-anchored mitochondrial protein in Toxoplasma gondii (2013), J. Biol. Chem., 288, 25318-25329.
[Zhang 2015] Zhang, P.; Liu, Y.; Jin, C.; Zhang, M.; Tang, F.; Zhou, Y. Histone acetyltransferase GCN5 regulates osteogenic differentiation of mesenchymal stem cells by inhibiting NF-kappaB (2015), J. Bone Miner. Res., 31, 391-402.
[Feller 2015] Feller, C.; Forne, I.; Imhof, A.; Becker, P.B. Global and specific responses of the histone acetylome to systematic perturbation (2015), Mol. Cell, 57, 559-571.
[Hu 2015] Hu, Z.; Song, N.; Zheng, M.; Liu, X.; Liu, Z.; Xing, J.; Ma, J.; Guo, W.; Yao, Y.; Peng, H.; Xin, M.; Zhou, D.X.; Ni, Z.; Sun, Q. Histone acetyltransferase GCN5 is essential for heat stress-responsive gene activation and thermotolerance in Arabidopsis (2015), Plant J., 84, 1178-1191.
[Wang 2014] Wang, J.; Dixon, S.E.; Ting, L.M.; Liu, T.K.; Jeffers, V.; Croken, M.M.; Calloway, M.; Cannella, D.; Hakimi, M.A.; Kim, K.; Sullivan, W.J. Lysine acetyltransferase GCN5b interacts with AP2 factors and is required for Toxoplasma gondii proliferation (2014), PLoS Pathog., 10, e1003830.
[Han 2017] Han, Z.; Chou, C.W.; Yang, X.; Bartlett, M.G.; Zheng, Y.G. Profiling cellular substrates of lysine acetyltransferases GCN5 and p300 with orthogonal labeling and click chemistry (2017), ACS Chem. Biol., 12, 1547-1555 .
[Jeffers 2016b] Jeffers, V.; Gao, H.; Checkley, L.A.; Liu, Y.; Ferdig, M.T.; Sullivan, W.J. Garcinol inhibits GCN5-mediated lysine acetyltransferase activity and prevents replication of the parasite Toxoplasma gondii (2016), Antimicrob. Agents Chemother., 60, 2164-2170 .
[Ouyang 2019] Ouyang, C.; Mu, J.; Lu, Q.; Li, J.; Zhu, H.; Wang, Q.; Zou, M.H.; Xie, Z. Autophagic degradation of KAT2A/GCN5 promotes directional migration of vascular smooth muscle cells by reducing TUBA/alpha-tubulin acetylation (2019), Autophagy, 2019, 1-18 .
[Zhang 2018a] Zhang, H.; Xu, X. Protein acetylation an important mechanism in actinobacteria (2018), Biosci. Rep., 38, BSR20170851 .
[Liu 2019a] Liu, Y.; Bao, C.; Wang, L.; Han, R.; Beier, U.H.; Akimova, T.; Cole, P.A.; Dent, S.Y.R.; Hancock, W.W. Complementary roles of GCN5 and PCAF in Foxp3+ T-regulatory cells (2019), Cancers (Basel), 11, 554 .
[Rittershaus 2018] Rittershaus, E.S.C.; Baek, S.H.; Krieger, I.V.; Nelson, S.J.; Cheng, Y.S.; Nambi, S.; Baker, R.E.; Leszyk, J.D.; Shaffer, S.A.; Sacchettini, J.C.; Sassetti, C.M. A lysine acetyltransferase contributes to the metabolic adaptation to hypoxia in Mycobacterium tuberculosis (2018), Cell Chem. Biol., 25, 1495-1505.e3 .
[Wang 2017] Wang, Y.; Yun, C.; Gao, B.; Xu, Y.; Zhang, Y.; Wang, Y.; Kong, Q.; Zhao, F.; Wang, C.R.; Dent, S.Y.R.; Wang, J.; Xu, X.; Li, H.B.; Fang, D. The lysine acetyltransferase GCN5 is required for iNKT cell development through EGR2 acetylation (2017), Cell Rep., 20, 600-612 .
[Madia 2017] Madia, V.; Benedetti, R.; Barreca, M.; Ngo, L.; Pescatori, L.; Messore, A.; Pupo, G.; Saccoliti, F.; Valente, S.; Mai, A.; Scipione, L.; Zheng, Y.; Tintori, C.; Botta, M.; Cecchetti, V.; Altucci, L.; Di Santo, R.; Costi, R. Structure-activity relationships on cinnamoyl derivatives as inhibitors of p300 histone acetyltransferase (2017), ChemMedChem, 12, 1359-1368 .
[Kumar 2017] Kumar, A.; Bhowmick, K.; Vikramdeo, K.; Mondal, N.; Subbarao, N.; Dhar, S. Designing novel inhibitors against histone acetyltransferase (HAT  GCN5) of Plasmodium falciparum (2017), Eur. J. Med. Chem., 138, 26-37 .
[Zhang 2018b] Zhang, R.; Wang, J.; Zhao, L.; Liu, S.; Du, D.; Ding, H.; Chen, S.; Yue, L.; Liu, Y.C.; Zhang, C.; Liu, H.; Luo, C. Identification of novel inhibitors of histone acetyltransferase hMOF through high throughput screening (2018), Eur. J. Med. Chem., 157, 867-876 .
[Huang 2019] Huang, M.; Huang, J.; Zheng, Y.; Sun, Q. Histone acetyltransferase inhibitors An overview in synthesis, structure-activity relationship and molecular mechanism (2019), Eur. J. Med. Chem., 178, 259-286 .
[Fiorentino 2018] Fiorentino, F.; Mai, A.; Rotili, D. Lysine acetyltransferase inhibitors structure-activity relationships and potential therapeutic implications (2018), Future Med. Chem., 10, 1067-1091 .
[Thorsheim 2016] Thorsheim, K.; Persson, A.; Siegbahn, A.; Tykesson, E.; Westergren-Thorsson, G.; Mani, K.; Ellervik, U. Disubstituted naphthyl beta-D-xylopyranosides Synthesis, GAG priming, and histone acetyltransferase (HAT) inhibition (2016), Glycoconj. J., 33, 245-257 .
[Inagaki 2016b] Inagaki, Y.; Shiraki, K.; Sugimoto, K.; Yada, T.; Tameda, M.; Ogura, S.; Yamamoto, N.; Takei, Y.; Ito, M. Epigenetic regulation of proliferation and invasion in hepatocellular carcinoma cells by CBP/p300 histone acetyltransferase activity (2016), Int. J. Oncol., 48, 533-540 .
[Sivanandam 2018] Sivanandam, M.; Saravanan, K.; Kumaradhas, P. Insights into intermolecular interactions, electrostatic properties and the stability of C646 in the binding pocket of p300 histone acetyltransferase enzyme A combined molecular dynamics and charge density study (2018), J. Biomol. Struct. Dyn., 36, 3246-3264 .
[Zhang 2016] Zhang, P.; Liu, Y.; Jin, C.; Zhang, M.; Tang, F.; Zhou, Y. Histone acetyltransferase GCN5 regulates osteogenic differentiation of mesenchymal stem cells by inhibiting NF-kappaB (2016), J. Bone Miner. Res., 31, 391-402 .
[Leaver 2019] Leaver, D.; Cleary, B.; Nguyen, N.; Priebbenow, D.; Lagiakos, H.; Sanchez, J.; Xue, L.; Huang, F.; Sun, Y.; Mujumdar, P.; Mudududdla, R.; Varghese, S.; Teguh, S.; Charman, S.; White, K.; Katneni, K.; Cuellar, M.; Strasser, J.; Dahlin, J.; Walters, M. Discovery of benzoylsulfonohydrazides as potent inhibitors of the histone acetyltransferase KAT6A (2019), J. Med. Chem., 62, 7146-7159 .
[Rouble 2018] Rouble, A.N.; Hawkins, L.J.; Storey, K.B. Roles for lysine acetyltransferases during mammalian hibernation (2018), J. Therm. Biol., 74, 71-76 .
[Dent 2017] Dent, J.R.; Martins, V.F.; Svensson, K.; LaBarge, S.A.; Schlenk, N.C.; Esparza, M.C.; Buckner, E.H.; Meyer, G.A.; Hamilton, D.L.; Schenk, S.; Philp, A. Muscle-specific knockout of general control of amino acid synthesis 5 (GCN5) does not enhance basal or endurance exercise-induced mitochondrial adaptation (2017), Mol. Metab., 6, 1574-1584 .
[Vo 2020] Vo, T.T.L.; Park, J.H.; Lee, E.J.; Nguyen, Y.T.K.; Han, B.W.; Nguyen, H.T.T.; Mun, K.C.; Ha, E.; Kwon, T.K.; Kim, K.W.; Jeong, C.H.; Seo, J.H. Characterization of lysine acetyltransferase activity of recombinant human ARD1/NAA10 (2020), Molecules, 25, 588 .
[Tao 2017] Tao, Y.; Zhong, C.; Zhu, J.; Xu, S.; Ding, J. Structural and mechanistic insights into regulation of HBO1 histone acetyltransferase activity by BRPF2 (2017), Nucleic Acids Res., 45, 5707-5719 .
[Lu Vo 2017] Lu Vo, T.; Park, J.; Seo, J.; Lee, E.; Choi, H.; Bae, S.; Le, H.; An, S.; Lee, H.; Wee, H.; Kim, K. ARD1-mediated aurora kinase A acetylation promotes cell proliferation and migration (2017), Oncotarget, 8, 57216-57230 .
[Deng 2016] Deng, W.; Wang, C.; Zhang, Y.; Xu, Y.; Zhang, S.; Liu, Z.; Xue, Y. GPS-PAIL prediction of lysine acetyltransferase-specific modification sites from protein sequences (2016), Sci. Rep., 6, 39787 .
[Lamparter 2016] Lamparter, C.; Winn, L. Valproic acid exposure decreases Cbp/p300 protein expression and histone acetyltransferase activity in P19 cells (2016), Toxicol. Appl. Pharmacol., 306, 69-78 .